EC 2.3.1.243: lauroyl-Kdo2-lipid IVA myristoyltransferase (BRENDA)
Reaction: a tetradecanoyl-[acyl-carrier protein] + dodecanoyl-Kdo2-lipid IVA = dodecanoyl-(tetradecanoyl)-Kdo2-lipid IVA + an [acyl-carrier protein]
Class: Transferases > Acyltransferases > Transferring groups other than aminoacyl groups
Synonyms: ESA01386, Jhp0255, lipid A biosynthesis myristoyltransferase, LpxJ, LpxM, MsbB acyltransferase, myristoyl-[acyl-carrier protein]:alpha-Kdo-(2->4)-alpha-Kdo-(2->6)-(dodecanoyl)-lipid IVA O-myristoyltransferase
MetaCyc pathways: (Kdo)2-lipid A biosynthesis (E. coli); (Kdo)2-lipid A biosynthesis (H. pylori); (Kdo)2-lipid A biosynthesis (generic); (Kdo)2-lipid A biosynthesis I (Brucella); Kdo-lipid A biosynthesis (Vibrio cholerae serogroup O1 El Tor); superpathway of (Kdo)2-lipid A biosynthesis
BRENDA pathways: lipid A biosynthesis
KEGG pathways: Lipopolysaccharide biosynthesis

Protein:
- Yersinia pestis, Yersinia pestis KM260, Klebsiella pneumoniae, Klebsiella pneumoniae NBRC 14940T [Korneev 2014, Taniguchi 2019]
- avian pathogenic strain; Escherichia coli, Escherichia coli E058 [Xu 2013]
- A0A0F6B2L6; Salmonella enterica subsp. enterica serovar Typhimurium, Salmonella enterica subsp. enterica serovar Typhimurium 14028s [Erova 2016]
- A0A1Y1P7X1; Acinetobacter baumannii [Dovala 2016]
- BCAL0508 (B4E7Z9); Burkholderia cenocepacia, Burkholderia cenocepacia ATCC BAA-245 [Fathy Mohamed 2017]
- lpxM (A7MEA8); Cronobacter sakazakii, Cronobacter sakazakii ATCC BAA-894 [Cai 2013]
- lpxM (P24205); Escherichia coli [Clementz 1997]
- Q9ZMG5; Helicobacter pylori [Rubin 2014]

Natural substrates and products:
- a tetradecanoyl-[acyl-carrier protein] + (3-deoxy-alpha-D-manno-oct-2-ulopyranosylonate)-(2->4)-(3-deoxy-alpha-D-manno-oct-2-ulopyranosylonate)-(2->6)-2-deoxy-2-[[(3R)-3-dodecanoyloxytetradecanoyl]amino]-3-O-[(3R)-3-hydroxytetradecanoyl]-4-O-phosphono-beta-D-glucopyranosyl-(1->6)-2-deoxy-3-O-[(3R)-3-hydroxytetradecanoyl]-2-[[(3R)-3-hydroxytetradecanoyl]amino]-1-O-phosphono-alpha-D-glucopyranose -> (3-deoxy-alpha-D-manno-oct-2-ulopyranosylonate)-(2->4)-(3-deoxy-alpha-D-manno-oct-2-ulopyranosylonate)-(2->6)-2-deoxy-2-[[(3R)-3-(dodecanoyloxy)tetradecanoyl]amino]-3-O-[(3R)-3-(tetradecanoyloxy)tetradecanoyl]-4-O-phosphono-beta-D-glucopyranosyl-(1->6)-2-deoxy-3-O-[(3R)-3-hydroxytetradecanoyl]-2-[[(3R)-3-hydroxytetradecanoyl]amino]-1-O-phosphono-alpha-D-glucopyranose + an [acyl-carrier protein]; Escherichia coli [Clementz 1997]
- a tetradecanoyl-[acyl-carrier protein] + dodecanoyl-Kdo2-lipid IVA -> dodecanoyl-(tetradecanoyl)-Kdo2-lipid IVA + an [acyl-carrier protein]; Acinetobacter baumannii [Dovala 2016]

Substrates and products:
- enzyme LpxJ catalyzes the addition of a C12:0 or C14:0 acyl chain to the 3'-linked primary acyl chain of lipid IVA. LpxJ can act before the 2' secondary acyltransferase, LpxL, as well as the 3-deoxy-D-manno-octulosonic acid transferase, KdtA. LpxJ can only utilize acyl-ACPs rather than acyl coenzyme A, preferring C12:0-ACP and C14:0-ACP. No substrate: hexa-acylated substrate Kdo2-lipid A; Helicobacter pylori [Rubin 2014]
- lipid A in lipopolysaccharide of Escherichia coli mutant strains is modified by the introduction of myristoyltransferase gene cloned from Klebsiella pneumoniae. When the lpxL2 gene is introduced into the mutant having lipid A containing only 3-hydroxymyristic acids, it produces lipid A with two additional myristic acids (C14:0). When the same gene is introduced into the mutant with pentaacylated lipid A containing one lauric acid (C12:0), C12:0 is replaced by C14:0; Klebsiella pneumoniae, Klebsiella pneumoniae NBRC 14940T [Taniguchi 2019]
- the enzyme transfers a myristoyl chain to the (3R)-hydroxytetradecanoyl chain at the 3-O of the 2'-glucosaminyl moiety of Kdo2-lipid IV A; Burkholderia cenocepacia, Burkholderia cenocepacia ATCC BAA-245 [Fathy Mohamed 2017]
- a dodecanoyl-[acyl-carrier protein] + (3-deoxy-alpha-D-manno-oct-2-ulopyranosylonate)-(2->4)-(3-deoxy-alpha-D-manno-oct-2-ulopyranosylonate)-(2->6)-2-deoxy-2-[[(3R)-3-dodecanoyloxytetradecanoyl]amino]-3-O-[(3R)-3-hydroxytetradecanoyl]-4-O-phosphono-beta-D-glucopyranosyl-(1->6)-2-deoxy-3-O-[(3R)-3-hydroxytetradecanoyl]-2-[[(3R)-3-hydroxytetradecanoyl]amino]-1-O-phosphono-alpha-D-glucopyranose -> (3-deoxy-alpha-D-manno-oct-2-ulopyranosylonate)-(2->4)-(3-deoxy-alpha-D-manno-oct-2-ulopyranosylonate)-(2->6)-2-deoxy-2-[[(3R)-3-(dodecanoyloxy)tetradecanoyl]amino]-3-O-[(3R)-3-(dodecanoyloxy)tetradecanoyl]-4-O-phosphono-beta-D-glucopyranosyl-(1->6)-2-deoxy-3-O-[(3R)-3-hydroxytetradecanoyl]-2-[[(3R)-3-hydroxytetradecanoyl]amino]-1-O-phosphono-alpha-D-glucopyranose + an [acyl-carrier protein]; Helicobacter pylori [Rubin 2014]
- a tetradecanoyl-[acyl-carrier protein] + (3-deoxy-alpha-D-manno-oct-2-ulopyranosylonate)-(2->4)-(3-deoxy-alpha-D-manno-oct-2-ulopyranosylonate)-(2->6)-2-deoxy-2-[[(3R)-3-dodecanoyloxytetradecanoyl]amino]-3-O-[(3R)-3-hydroxytetradecanoyl]-4-O-phosphono-beta-D-glucopyranosyl-(1->6)-2-deoxy-3-O-[(3R)-3-hydroxytetradecanoyl]-2-[[(3R)-3-hydroxytetradecanoyl]amino]-1-O-phosphono-alpha-D-glucopyranose -> (3-deoxy-alpha-D-manno-oct-2-ulopyranosylonate)-(2->4)-(3-deoxy-alpha-D-manno-oct-2-ulopyranosylonate)-(2->6)-2-deoxy-2-[[(3R)-3-(dodecanoyloxy)tetradecanoyl]amino]-3-O-[(3R)-3-(tetradecanoyloxy)tetradecanoyl]-4-O-phosphono-beta-D-glucopyranosyl-(1->6)-2-deoxy-3-O-[(3R)-3-hydroxytetradecanoyl]-2-[[(3R)-3-hydroxytetradecanoyl]amino]-1-O-phosphono-alpha-D-glucopyranose + an [acyl-carrier protein]; Helicobacter pylori [Rubin 2014]
- a tetradecanoyl-[acyl-carrier protein] + (3-deoxy-alpha-D-manno-oct-2-ulopyranosylonate)-(2->4)-(3-deoxy-alpha-D-manno-oct-2-ulopyranosylonate)-(2->6)-2-deoxy-2-[[(3R)-3-dodecanoyloxytetradecanoyl]amino]-3-O-[(3R)-3-hydroxytetradecanoyl]-4-O-phosphono-beta-D-glucopyranosyl-(1->6)-2-deoxy-3-O-[(3R)-3-hydroxytetradecanoyl]-2-[[(3R)-3-hydroxytetradecanoyl]amino]-1-O-phosphono-alpha-D-glucopyranose -> (3-deoxy-alpha-D-manno-oct-2-ulopyranosylonate)-(2->4)-(3-deoxy-alpha-D-manno-oct-2-ulopyranosylonate)-(2->6)-2-deoxy-2-[[(3R)-3-(dodecanoyloxy)tetradecanoyl]amino]-3-O-[(3R)-3-(tetradecanoyloxy)tetradecanoyl]-4-O-phosphono-beta-D-glucopyranosyl-(1->6)-2-deoxy-3-O-[(3R)-3-hydroxytetradecanoyl]-2-[[(3R)-3-hydroxytetradecanoyl]amino]-1-O-phosphono-alpha-D-glucopyranose + an [acyl-carrier protein] (decanoyl, palmitoyl, palmitoleoyl, and (R)-3-hydroxymyristoyl-[acyl-carrier protein] are poor acyl donors. The enzyme acylates (3-deoxy-alpha-D-manno-oct-2-ulopyranosylonate)-(2->4)-(3-deoxy-alpha-D-manno-oct-2-ulopyranosylonate)-(2->6)-2-deoxy-2-[[(3R)-3-dodecanoyloxytetradecanoyl]amino]-3-O-[(3R)-3-hydroxytetradecanoyl]-4-O-phosphono-beta-D-glucopyranosyl-(1->6)-2-deoxy-3-O-[(3R)-3-hydroxytetradecanoyl]-2-[[(3R)-3-hydroxytetradecanoyl]amino]-1-O-phosphono-alpha-D-glucopyranose about 100times faster than (3-deoxy-alpha-D-manno-oct-2-ulopyranosylonate)-(2->4)-(3-deoxy-alpha-D-manno-oct-2-ulopyranosylonate)-(2->6)-2-deoxy-2-[[(3R)-3-hydroxytetradecanoyl]amino]-3-O-[(3R)-3-hydroxytetradecanoyl]-4-O-phosphono-beta-D-glucopyranosyl-(1->6)-2-deoxy-3-O-[(3R)-3-hydroxytetradecanoyl]-2-[[(3R)-3-hydroxytetradecanoyl]amino]-1-O-phosphono-alpha-D-glucopyranose); Escherichia coli [Clementz 1997]
- a tetradecanoyl-[acyl-carrier protein] + (3-deoxy-alpha-D-manno-oct-2-ulopyranosylonate)-(2->4)-(3-deoxy-alpha-D-manno-oct-2-ulopyranosylonate)-(2->6)-2-deoxy-2-[[(3R)-3-dodecanoyloxytetradecanoyl]amino]-3-O-[(3R)-3-hydroxytetradecanoyl]-4-O-phosphono-beta-D-glucopyranosyl-(1->6)-2-deoxy-3-O-[(3R)-3-hydroxytetradecanoyl]-2-[[(3R)-3-hydroxytetradecanoyl]amino]-1-O-phosphono-alpha-D-glucopyranose -> (3-deoxy-alpha-D-manno-oct-2-ulopyranosylonate)-(2->4)-(3-deoxy-alpha-D-manno-oct-2-ulopyranosylonate)-(2->6)-2-deoxy-2-[[(3R)-3-(dodecanoyloxy)tetradecanoyl]amino]-3-O-[(3R)-3-(tetradecanoyloxy)tetradecanoyl]-4-O-phosphono-beta-D-glucopyranosyl-(1->6)-2-deoxy-3-O-[(3R)-3-hydroxytetradecanoyl]-2-[[(3R)-3-hydroxytetradecanoyl]amino]-1-O-phosphono-alpha-D-glucopyranose + an [acyl-carrier protein] (product: LpxM transfers a C14:0 secondary acyl chain to the 3'-position of lipid A); Cronobacter sakazakii, Cronobacter sakazakii ATCC BAA-894 [Cai 2013]
- dodecanoyl-[acyl-carrier protein] + dodecanoyl-Kdo2-lipid IVA -> dodecanoyl-(dodecanoyl)-Kdo2-lipid IVA + an [acyl-carrier protein] (the enzyme possesses acyltransferase and acylprotein thioesterase activities. The enzyme displays a strong preference for dodecanoyl-[acyl-carrier protein] over the other acyl chain lengths tested); Acinetobacter baumannii [Dovala 2016]
- hexadecanoyl-[acyl-carrier protein] + dodecanoyl-Kdo2-lipid IVA -> dodecanoyl-(hexadecanoyl)-Kdo2-lipid IVA + an [acyl-carrier protein] (the enzyme possesses acyltransferase and acylprotein thioesterase activities. The enzyme displays a strong preference for dodecanoyl-[acyl-carrier protein] over the other acyl chain lengths tested); Acinetobacter baumannii [Dovala 2016]
- octanoyl-[acyl-carrier protein] + dodecanoyl-Kdo2-lipid IVA -> dodecanoyl-(octanoyl)-Kdo2-lipid IVA + an [acyl-carrier protein] (the enzyme possesses acyltransferase and acylprotein thioesterase activities. The enzyme displays a strong preference for dodecanoyl-[acyl-carrier protein] over the other acyl chain lengths tested); Acinetobacter baumannii [Dovala 2016]
- tetradecanoyl-[acyl-carrier protein] + dodecanoyl-Kdo2-lipid IVA -> dodecanoyl-(tetradecanoyl)-Kdo2-lipid IVA + an [acyl-carrier protein] (the enzyme possesses acyltransferase and acylprotein thioesterase activities. The enzyme displays a strong preference for dodecanoyl-[acyl-carrier protein] over the other acyl chain lengths tested); Acinetobacter baumannii [Dovala 2016]

Inhibitors (-):
- MgCl2 (5 mM, slight inhibition); Escherichia coli [Clementz 1997]

KM:
- 0.001845 mM for dodecanoyl-[acyl-carrier protein] (pH and temperature not specified in the publication); Acinetobacter baumannii [Dovala 2016]
- 0.009887 mM for octanoyl-[acyl-carrier protein] (pH and temperature not specified in the publication); Acinetobacter baumannii [Dovala 2016]
- 0.01035 mM for tetradecanoyl-[acyl-carrier protein] (pH and temperature not specified in the publication); Acinetobacter baumannii [Dovala 2016]
- 0.03047 mM for hexadecanoyl-[acyl-carrier protein] (pH and temperature not specified in the publication); Acinetobacter baumannii [Dovala 2016]

Specific activity:
- 0.64 µmol/min/mg (pH 7.0, 30°C); Escherichia coli [Clementz 1997]

Function:
- malfunction (LpxL depletion caused reduced cell growth and defects in cell morphology); Burkholderia cenocepacia [Fathy Mohamed 2017]
- metabolism (the enzyme is necessary for the biosynthesis of lipid A, which comprises the outer leaflet of the outer membrane in Gram-negative bacteria. The enzyme has important effects on virulence in many human and animal pathogen); Acinetobacter baumannii [Dovala 2016]
- physiological function (a strain E058 lpxM mutant lacks one myristoyl (C14:0) on its lipid A molecules. No differences are observed between the mutant and wild-type in growth rate in different broths and ability to survive in specific-pathogen-free chicken serum. The mutant strain shows significantly reduced invasion and intracellular survival in the avian macrophage HD11 cell line. HD11 cells treated with E058 lpxM-mutant derived lipopolysaccharide also show reduction of nitric oxide production and downregulation of cytokine gene expression. Compared to the parental strain, the mutant leads to a significant reduction in bacterial load in heart, liver, spleen, lung, and kidney tissues. The histopathological lesions in visceral organs of birds challenged with the wild-type strain are more severe than in birds infected with the mutant. The mutant shows a sensitivity pattern similar to the parental strain following exposure to several hydrophobic reagents); Escherichia coli [Xu 2013]
- physiological function (expression of LpxJ complements the defects of an Escherichia coli LpxM mutant); Helicobacter pylori [Rubin 2014]
- physiological function (lipid A structures of lpxM and lpxP mutants lack the secondary lauroyl 12:0 group (R3'') or palmitoleoyl 16:1 group (R2''), respectively, and thus both represent a pentaacyl lipid A. Lipid A of Yersinia pestis lpxM/lpxP double mutant lacks both secondary acyl groups, 12:0 and 16:1, and is thus represented by the tetraacyl form. The absence of at least one acyl group is crucial for binding of lipopolysaccharide to toll-like receptor TLR4. Lipopolysaccharide from lpxM and and lpxP mutants induces TNF production at approximately the same level, the former being a slightly stronger activator than the latter); Yersinia pestis [Korneev 2014]

Localisation:
- membrane; Escherichia coli [Clementz 1997]

Variants:
- E127A (mitation abrogates activity of the enzyme); Acinetobacter baumannii [Dovala 2016]
- R159A (mitation abrogates activity of the enzyme); Acinetobacter baumannii [Dovala 2016]

pH optimum:
- 7 (assay at); Escherichia coli [Clementz 1997]

Temperature optimum:
- 30 °C (assay at); Escherichia coli [Clementz 1997]

pH stability:
- 7 (30°C, 50 mM NaCl, 30 min, stable); Escherichia coli [Clementz 1997]

Thermal stability:
- 30 °C (pH 7.0, 50 mM NaCl, 30 min, stable); Escherichia coli [Clementz 1997]

Crystal structure:
- crystals are grown by sitting-drop vapor diffusion at room temperature in 200 mM NaBr, 2.2 M (NH4)2SO4, at a protein:mother liquor ratio of 70:30 and an AbLpxM concentration of 21 mg/ml; Acinetobacter baumannii [Dovala 2016]

Cloning:
- expression in Escherichia coli; Cronobacter sakazakii, Helicobacter pylori [Cai 2013, Rubin 2014]
- heterologous overexpression in Escherichia coli membranes; Acinetobacter baumannii [Dovala 2016]
- lipid A in lipopolysaccharide (LPS) of Escherichia coli mutant strains is modified by the introduction of myristoyltransferase gene cloned from Klebsiella pneumoniae. When the lpxL2 gene is introduced into the mutant having lipid A containing only 3-hydroxymyristic acids, it produces lipid A with two additional myristic acids (C14:0). When the same gene is introduced into the mutant with pentaacylated lipid A containing one lauric acid (C12:0), C12:0 is replaced by C14:0; Klebsiella pneumoniae [Taniguchi 2019]

Purification:
- partial; Escherichia coli [Clementz 1997]

Application:
- drug development (mutants deleted either for the Braun lipoprotein genes lppA and lppB or in combination with the msbB gene, which encodes an acetyltransferase required for lipid A modification of lipopolysaccharide provided complete protection to immunized mice against a lethal oral challenge dose of wild type Salmonella typhimurium. These mutants may serve as excellent vaccine candidates and also provide a platform for delivering heterologous antigens); Salmonella enterica subsp. enterica serovar Typhimurium [Erova 2016]

Names used:
- ESA01386; Cronobacter sakazakii [Cai 2013]
- Jhp0255; Helicobacter pylori [Rubin 2014]
- lipid A biosynthesis myristoyltransferase; Cronobacter sakazakii [Cai 2013]
- LpxJ; Helicobacter pylori [Rubin 2014]
- LpxL; Burkholderia cenocepacia [Fathy Mohamed 2017]
- LpxL2; Klebsiella pneumoniae [Taniguchi 2019]
- LpxM; Cronobacter sakazakii, Acinetobacter baumannii [Cai 2013, Dovala 2016]
- MsbB acyltransferase; Escherichia coli [Clementz 1997]
- myristoyl-[acyl-carrier protein]:alpha-Kdo-(2->4)-alpha-Kdo-(2->6)-(dodecanoyl)-lipid IVA O-myristoyltransferase; Escherichia coli [Clementz 1997]

References:
[Clementz 1997] Clementz, T.; Zhou, Z.; Raetz, C.R. Function of the Escherichia coli msbB gene, a multicopy suppressor of htrB knockouts, in the acylation of lipid A. Acylation by MsbB follows laurate incorporation by HtrB (1997), J. Biol. Chem., 272, 10353-10360.
[Cai 2013] Cai, L.; Li, Y.; Tao, G.; Guo, W.; Zhang, C.; Wang, X. Identification of three genes encoding for the late acyltransferases of lipid A in Cronobacter sakazakii (2013), Mar. Drugs, 11, 377-386.
[Korneev 2014] Korneev, K.V.; Kondakova, A.N.; Arbatsky, N.P.; Novototskaya-Vlasova, K.A.; Rivkina, E.M.; Anisimov, A.P.; Kruglov, A.A.; Kuprash, D.V.; Nedospasov, S.A.; Knirel, Y.A.; Drutskaya, M.S. Distinct biological activity of lipopolysaccharides with different lipid A acylation status from mutant strains of Yersinia pestis and some members of genus Psychrobacter (2014), Biochemistry (Moscow), 79, 1333-1338.
[Rubin 2014] Rubin, E.J.; OBrien, J.P.; Ivanov, P.L.; Brodbelt, J.S.; Trent, M.S. Identification of a broad family of lipid A late acyltransferases with non-canonical substrate specificity (2014), Mol. Microbiol., 91, 887-899.
[Xu 2013] Xu, H.; Ling, J.; Gao, Q.; He, H.; Mu, X.; Yan, Z.; Gao, S.; Liu, X. Role of the lpxM lipid A biosynthesis pathway gene in pathogenicity of avian pathogenic Escherichia coli strain E058 in a chicken infection model (2013), Vet. Microbiol., 166, 516-526.
[Erova 2016] Erova, T.; Kirtley, M.; Fitts, E.; Ponnusamy, D.; Baze, W.; Andersson, J.; Cong, Y.; Tiner, B.; Sha, J.; Chopra, A. Protective immunity elicited by oral immunization of mice with Salmonella enterica serovar typhimurium braun lipoprotein (Lpp) and acetyltransferase (MsbB) mutants (2016), Front. Cell. Infect. Microbiol., 6, 148 .
[Taniguchi 2019] Taniguchi, C.; Sugawara, T.; Onoue, S.; Kawahara, K. Structural modification of Escherichia coli lipid A by myristoyltransferase gene from Klebsiella pneumoniae (2019), Microbiol. Immunol., 63, 334-337 .
[Fathy Mohamed 2017] Fathy Mohamed, Y.; Hamad, M.; Ortega, X.; Valvano, M. The LpxL acyltransferase is required for normal growth and penta-acylation of lipid A in Burkholderia cenocepacia (2017), Mol. Microbiol., 104, 144-162 .
[Dovala 2016] Dovala, D.; Rath, C.; Hu, Q.; Sawyer, W.; Shia, S.; Elling, R.; Knapp, M.; Metzger, L.I. Structure-guided enzymology of the lipid a acyltransferase LpxM reveals a dual activity mechanism (2016), Proc. Natl. Acad. Sci. USA, 113, E6064-E6071 .